Organism: Homo sapiens
Source: scConnect, family

Members (5):
1. SLC1A1, SLC1A2, SLC1A3, SLC1A6, SLC1A7

Category: Glutamate transporter subfamily